6-carboxyhyxanoate:CoA ligase (AMP-forming)
KEGG reaction R03209

## Equation
ATP + Pimelate + CoA <=> AMP + Diphosphate + Pimeloyl-CoA

## Compounds
  ATP (C00002, C10H16N5O13P3)
  CoA (C00010, C21H36N7O16P3S)
  Diphosphate (C00013, H4P2O7)
  AMP (C00020, C10H14N5O7P)
  Pimeloyl-CoA (C01063, C28H46N7O19P3S)
  Pimelate (C02656, C7H12O4)

## Substrate-product pairs
  CoA / Pimeloyl-CoA (RC00004)
  Pimeloyl-CoA / Pimelate (RC00014)

## Pathways
  Biotin metabolism (map00780)
  Metabolic pathways (map01100)
  Biosynthesis of cofactors (map01240)

## Modules
  Biotin biosynthesis, BioW pathway, pimelate => pimeloyl-CoA => biotin (M00577)

## Enzymes
  6-carboxyhexanoate---CoA ligase (EC 6.2.1.14)

## Orthologs
  6-carboxyhexanoate--CoA ligase (bioW, K01906)

## Cross-references
  RHEA: 14784
